Curated chemical-gene interactions, Comparative Toxicogenomics Database
Organism: Canis lupus familiaris

Effects on cell and tissue processes:
- [Polychlorinated Biphenyls affects ADP biosynthetic process] which results in decreased abundance of the compound, in Brain (PMID 31195005)

Compound: Adenosine Diphosphate (MeSH D000244)
